Pathway: XMP biosynthesis via salvage pathway
Organism: Yersinia pseudotuberculosis serotype O:1b (strain IP 31758)

Class: Purine metabolism

Sub-pathway: XMP from xanthine
Step 1 of 1: Xanthine-guanine phosphoribosyltransferase, gene gpt (YpsIP31758_3153), UniProt A7FLI5, EC 2.4.2.-, 2.4.2.22
  guanine + 5-phospho-alpha-D-ribose 1-diphosphate => GMP + diphosphate [RHEA:25424]
  xanthine + 5-phospho-alpha-D-ribose 1-diphosphate => XMP + diphosphate [RHEA:10800]
  hypoxanthine + 5-phospho-alpha-D-ribose 1-diphosphate => IMP + diphosphate [RHEA:17973]
  Cofactors: Mg(2+)
  Location: Cell inner membrane; Peripheral membrane protein
  Function: Purine salvage pathway enzyme that catalyzes the transfer of the ribosyl-5-phosphate group from 5-phospho-alpha-D-ribose 1-diphosphate (PRPP) to the N9 position of the 6-oxopurines guanine and xanthine to form the corresponding ribonucleotides GMP (guanosine 5'-monophosphate) and XMP (xanthosine 5'-monophosphate), with the release of PPi. To a lesser extent, also acts on hypoxanthine.
  Evidence for the pathway: by sequence model
